CRYAA (crystallin, alpha A)
Signalling relations curated in SPIKE. Organism: Homo sapiens.

- Upstream: MAF activates (+) CRYAA by transcription regulation [Ring BZ 2000, PMID 10603348]
- Interacts with: CRYGC [PMID 11700327]; CRYBB2 [PMID 11700327]; CRYAB [PMID 11700327]; HSPB1 [PMID 11700327]